Organism: Prochlorococcus marinus (strain MIT 9303)

Sub-pathway: dimethylallyl diphosphate from (2E)-4-hydroxy-3-methylbutenyl diphosphate
Step 1 of 1: 4-hydroxy-3-methylbut-2-enyl diphosphate reductase, gene ispH (P9303_24821), UniProt A2CCK3, EC 1.17.7.4
  isopentenyl diphosphate + 2 oxidized [2Fe-2S]-[ferredoxin] + H2O = (2E)-4-hydroxy-3-methylbut-2-enyl diphosphate + 2 reduced [2Fe-2S]-[ferredoxin] + 2 H(+) [RHEA:24488]
  dimethylallyl diphosphate + 2 oxidized [2Fe-2S]-[ferredoxin] + H2O = (2E)-4-hydroxy-3-methylbut-2-enyl diphosphate + 2 reduced [2Fe-2S]-[ferredoxin] + 2 H(+) [RHEA:24825]
  Cofactors: [4Fe-4S] cluster
  Evidence for the pathway: by sequence model

Pathway: dimethylallyl diphosphate biosynthesis (isoprenoid biosynthesis) in Prochlorococcus marinus (strain MIT 9303).
